# dTDP-4-dehydrorhamnose 3,5-epimerase
KEGG ortholog K01790
Symbol: rfbC, rmlC
EC: 5.1.3.13

[Reactions catalysed]
- dTDP-4-oxo-6-deoxy-D-glucose <=> dTDP-4-dehydro-beta-L-rhamnose (R06514)

[Pathways]
- Streptomycin biosynthesis (map00521)
- Polyketide sugar unit biosynthesis (map00523)
- O-Antigen nucleotide sugar biosynthesis (map00541)
- Metabolic pathways (map01100)
- Biosynthesis of secondary metabolites (map01110)
- Biosynthesis of nucleotide sugars (map01250)

[Modules]
- dTDP-L-Rha biosynthesis, Glc-1P => dTDP-L-Rha (M00793)
- dTDP-6-deoxy-L-Tal biosynthesis, Glc-1P => dTDP-6-deoxy-L-Tal (M01022)

[Functional classification]
- Enzymes > 5. Isomerases > 5.1  Racemases and epimerases > 5.1.3  Acting on carbohydrates and derivatives > 5.1.3.13  dTDP-4-dehydrorhamnose 3,5-epimerase

[Genes in model organisms]
- Caenorhabditis elegans (nematode): rml-3
- Escherichia coli K-12 MG1655: rfbC
- Bacillus subtilis subsp. subtilis 168: spsL
- Mycobacterium tuberculosis H37Rv: rmlC
- Pseudomonas aeruginosa PAO1: rmlC
- Synechocystis sp. PCC 6803: rfbC

[Cross-references]
- COG: COG1898
- GO: 0008830

[References]
- Graninger M et al. Characterization of dTDP-4-dehydrorhamnose 3,5-epimerase and dTDP-4-dehydrorhamnose reductase, required for dTDP-L-rhamnose biosynthesis in Salmonella enterica serovar Typhimurium LT2. J Biol Chem 274:25069-77 (1999) doi:10.1074/jbc.274.35.25069
